# ZHX3
Organism: Homo sapiens
Identifier: Q9H4I2
Protein name: Zinc fingers and homeoboxes protein 3

Regulation collected from pathway and interaction resources:
- AR (Androgen receptor) regulates transcription of ZHX3 [HTRIdb; PMID 20610535]
- Binding partners, no direction known: ATXN1 [HPRD, SPIKE; PMID 16713569]; NFYA [HPRD, SPIKE; PMID 12659632, 16713569]; NLK [HuRI, IntAct; PMID 21516116, 25416956]; ZHX1 [HPRD, Lit-BM-17, SPIKE; PMID 12659632, 16713569]; ZHX2 [HPRD, Lit-BM-17, SPIKE; PMID 14659886, 16713569]; ZHX3 [HPRD, Lit-BM-17; PMID 12659632]

Intercellular roles and location: intracellular